Pathway figure: The RAS‐RAF‐MEK‐ERK pathway: a therapeutic target in melanoma
Paper: No longer an untreatable disease: How targeted and immunotherapies have changed the management of melanoma patients. Maria Romina Girotti, et al. Mol Oncol. 2014 Sep;8(6):1140-1158. PMC5528622, F2
Automatic matches of the figure's words to Homo sapiens gene names (unchecked): RAF1, NRAS, HRAS, MAP2K1, KRAS, MAPK1, BRAF, MAPK3, MAP2K2

Caption: The RAS‐RAF‐MEK‐ERK pathway: a therapeutic target in melanoma. A. In normal cells. Receptor tyrosine kinases (RTKs) are activated by binding of their ligands, and they initiate growth signals through activation of various pathways including the RAS‐RAF‐MEK‐ERK MAPK pathway. B. In melanoma cells, the RAS‐RAF‐MEK‐ERK pathway is hyper activated through several mechanisms, including activating mutations in RAS (20% of cases) and BRAF (∼50% of cases), making the cells independent of the RTKs (dotted circles). Constitutively active RAS or BRAF cause sustained activation of MEK, which in turn activates ERK. Activated ERK regulates many cellular processes that are required for cell proliferation and survival. Selective inhibitors of BRAF, MEK and ERK have been developed to inhibit this hyper‐activated pathway at different steps. * indicates a mutation.
